Relations of Homo sapiens SNORA28 in Comparative Toxicogenomics Database, through Pathway Commons

SNORA28 is affected by (-)-epigallocatechin 3-gallate [PMID 22079256]; 3,3',5-triiodo-L-thyronine [PMID 23397585]; Lactic Acid [PMID 30851411]; Resveratrol [PMID 23557933]; benzo[a]pyrene diol epoxide I [PMID 20382639]; bisphenol A [PMID 24586524, 29275510, 33670352]; formaldehyde [PMID 20655997]; gold molecular entity [PMID 34973136]; paracetamol [PMID 21420995]; potassium chromate [PMID 22079256]; valproic acid [PMID 23179753, 24935251]; versicolorin A [PMID 32106047]; vorinostat [PMID 27188386].